Importance of carbonimidic difluorides in synthesis and our design strategy
Bench-stable azidodifluoromethyl imidazolium reagents unlock the synthetic potential of carbonimidic difluorides. Zhen Wang, et al. Nat Commun. 2025;16(NA). PMC12748862, F1

a Selective bioactive molecules with N-fluoroalkyl groups. b Conventional synthetic methods to access carbonimidic difluoride derivatives. c Pathways to access difluoromethylenimino radicals. d Synthesis and applications of azidodifluoromethyl imidazolium reagents

Candidate Homo sapiens genes, from OCR of the figure and alias matching: GPR119, F2, CS, SET, PC
